Regulator: BHLHE41 (basic helix-loop-helix family member e41)
Species: Homo sapiens
Database: CollecTRI2
Regulator class: DNA-binding transcription factor
Content: signed links from curated resources and from text mining of abstracts (ExTRI2); counts in brackets are statements of an increase or a decrease

Activated targets (13):
- BCL2 (BCL2 apoptosis regulator): ExTRI2; PMID 35577689
- BRCA1 (BRCA1 DNA repair associated): ExTRI2, NTNU Curated (2 up, 0 down); PMID 20006609
- CCND3 (cyclin D3): ExTRI2; PMID 31616182
- CCNE1 (cyclin E1): ExTRI2; PMID 31616182
- CCNL2 (cyclin L2): ExTRI2; PMID 31616182
- CDH1 (cadherin 1): ExTRI2; PMID 35615737
- CXCL3 (C-X-C motif chemokine ligand 3): ExTRI2; PMID 35700773
- GADD45A (growth arrest and DNA damage inducible alpha): ExTRI2; PMID 20006609
- IL11 (interleukin 11): ExTRI2 (2 up, 0 down); PMID 27384883
- IL13 (interleukin 13): GEREDB; PMID 19881507
- IL2RA (interleukin 2 receptor subunit alpha): GEREDB; PMID 19880450
- IL4 (interleukin 4): GEREDB; PMID 19881507
- IL5 (interleukin 5): GEREDB; PMID 19881507

Repressed targets (34):
- ANGPTL4 (angiopoietin like 4): ExTRI2; PMID 24918449
- BHLHE40 (basic helix-loop-helix family member e40): SIGNOR (0 up, 3 down); PMID 14672706
- BHLHE41 (basic helix-loop-helix family member e41): NTNU Curated; PMID 15147242
- BMAL1 (basic helix-loop-helix ARNT like 1): ExTRI2 (1 up, 1 down); PMID 25083013
- CA9 (carbonic anhydrase 9): ExTRI2; PMID 24918449
- CCND1 (cyclin D1): ExTRI2, TRRUST, NTNU Curated (2 up, 4 down); PMID 18223678, 20821348, 31616182, 15448136
- CDH2 (cadherin 2): ExTRI2; PMID 35615737
- CEBPA (CCAAT enhancer binding protein alpha): ExTRI2 (0 up, 2 down); PMID 19029947
- CEBPB (CCAAT enhancer binding protein beta): ExTRI2; PMID 19029947
- CLOCK (clock circadian regulator): ExTRI2 (1 up, 1 down); PMID 25083013
- CYP2D6 (cytochrome P450 family 2 subfamily D member 6 (gene/pseudogene)): NTNU Curated; PMID 22355045
- CYP7A1 (cytochrome P450 family 7 subfamily A member 1): NTNU Curated; PMID 17660447, 15066123
- DBP (D-box binding PAR bZIP transcription factor): GEREDB; PMID 15066123
- HCRT (hypocretin neuropeptide precursor): ExTRI2; PMID 29531056
- HIF1A (hypoxia inducible factor 1 subunit alpha): ExTRI2 (0 up, 5 down); PMID 24918449, 27121679, 35615737
- MAPK8 (mitogen-activated protein kinase 8): ExTRI2; PMID 32073238
- MEF2C (myocyte enhancer factor 2C): ExTRI2; PMID 15448136
- MLH1 (mutL homolog 1): TRRUST, GEREDB (0 up, 2 down); PMID 24165159, 18345027
- MMP9 (matrix metallopeptidase 9): ExTRI2; PMID 35615737
- MYOD1 (myogenic differentiation 1): ExTRI2; PMID 15448136
- MYOG (myogenin): ExTRI2 (0 up, 2 down); PMID 23087213, 15448136
- NPAS2 (neuronal PAS domain protein 2): ExTRI2; PMID 25083013
- NR1D1 (nuclear receptor subfamily 1 group D member 1): GEREDB; PMID 18342625
- NR1H4 (nuclear receptor subfamily 1 group H member 4): GEREDB; PMID 19786558
- PCK1 (phosphoenolpyruvate carboxykinase 1): ExTRI2 (0 up, 2 down); PMID 24446161
- PER1 (period circadian regulator 1): GOA, GEREDB (1 up, 1 down); PMID 15193144
- PPARG (peroxisome proliferator activated receptor gamma): ExTRI2 (0 up, 3 down); PMID 24942744, 19029947
- SIRT1 (sirtuin 1): ExTRI2 (0 up, 4 down); PMID 32072026
- SREBF1 (sterol regulatory element binding transcription factor 1): GEREDB, NTNU Curated (0 up, 3 down); PMID 18838394
- TFEB (transcription factor EB): ExTRI2; PMID 33176151
- TP53 (tumor protein p53): ExTRI2; PMID 20006609
- VDR (vitamin D receptor): GEREDB; PMID 19786558
- VEGFA (vascular endothelial growth factor A): ExTRI2, GEREDB, NTNU Curated (0 up, 5 down); PMID 18233956, 24918449
- VIM (vimentin): ExTRI2; PMID 35615737

Targets with no sign in the literature, given a negative sign by the database's default rules (6):
- CLEC6A (C-type lectin domain containing 6A): ExTRI2; PMID 11739507, 15644596
- MYH14 (myosin heavy chain 14): NTNU Curated; PMID 15448136
- PEX14 (peroxisomal biogenesis factor 14): ExTRI2; PMID 32159609
- SNAI2 (snail family transcriptional repressor 2): NTNU Curated; PMID 22735690
- IGF2 (insulin like growth factor 2): ExTRI2; PMID 26100875
- TWIST1 (twist family bHLH transcription factor 1): ExTRI2; PMID 26391953
